Organism: Burkholderia mallei (strain ATCC 23344)

Sub-pathway: (S)-dihydroorotate from bicarbonate
Step 2 of 3: Aspartate carbamoyltransferase catalytic subunit, gene pyrB (BMA1994), UniProt Q62I89, EC 2.1.3.2
  carbamoyl phosphate + L-aspartate = N-carbamoyl-L-aspartate + phosphate + H(+) [RHEA:20013]
  Function: Catalyzes the condensation of carbamoyl phosphate and aspartate to form carbamoyl aspartate and inorganic phosphate, the committed step in the de novo pyrimidine nucleotide biosynthesis pathway.
  Evidence for the pathway: by sequence model

Sub-pathway: orotate from (S)-dihydroorotate (quinone route)
Step 1 of 1: Dihydroorotate dehydrogenase (quinone), gene pyrD (BMA1253), UniProt Q62K45, EC 1.3.5.2
  (S)-dihydroorotate + a quinone = orotate + a quinol [RHEA:30187]
  Cofactors: FMN
  Location: Cell membrane; Peripheral membrane protein
  Function: Catalyzes the conversion of dihydroorotate to orotate with quinone as electron acceptor.
  Evidence for the pathway: by sequence model

Pathway: UMP biosynthesis via de novo pathway (pyrimidine metabolism) in Burkholderia mallei (strain ATCC 23344).
